Thrombin
Rattus norvegicus, Comparative Toxicogenomics Database, MeSH D013917

Thrombin results in increased phosphorylation of protein:
- Mapk8 (PMID 27841083)

Thrombin results in increased expression of protein:
- Rock2 (PMID 18287881)

Interactions in context:
- pyrazolanthrone inhibits the reaction [Thrombin results in increased expression of and results in increased activity of CASP3 protein] (PMID 27841083)
- Thrombin results in increased expression of and results in increased activity of CASP3 protein (PMID 27841083)

Effects on cell and tissue processes:
- Thrombin results in increased negative regulation of cell growth, in Neurons (PMID 27841083)
- Thrombin results in increased negative regulation of cell population proliferation, in Neurons (PMID 27841083)
- pyrazolanthrone inhibits the reaction [Thrombin results in increased positive regulation of apoptotic process], in Neurons (PMID 27841083)
- Thrombin results in increased positive regulation of apoptotic process, in Neurons (PMID 27841083)
